MNXR121536: 3-galactosyl-N-acetylglucosaminide 4-alpha-L-fucosyltransferase

Reaction: GDP (MNXM1103285) + a B (Lewis b) histo-blood group epitope (MNXM166773) = GDP-beta-L-fucose (MNXM1364176) + a B type 1 histo-blood group antigen (MNXM164449)
Not balanced or not checked.
Compounds:
- GDP (MNXM1103285; chebi:58189), C10H12N5O11P2, charge -3, SMILES NC1=NC2=C(N=CN2[C@@H]2O[C@H](COP(=O)([O-])OP(=O)([O-])[O-])[C@@H](O)[C@H]2O)C(=O)N1
- a B (Lewis b) histo-blood group epitope (MNXM166773; metacycM:Type-BLeb-antigen), C32H54NO24*, charge 0, SMILES [*]O[C@@H]1O[C@H](CO)[C@@H](O[C@@H]2O[C@@H](C)[C@@H](O)[C@@H](O)[C@@H]2O)[C@H](O[C@@H]2O[C@H](CO)[C@H](O)[C@H](O[C@H]3O[C@H](CO)[C@H](O)[C@H](O)[C@H]3O)[C@H]2O[C@@H]2O[C@@H](C)[C@@H](O)[C@@H](O)[C@@H]2O)[C@H]1NC(C)=O
- GDP-beta-L-fucose (MNXM1364176; chebi:57273), C16H23N5O15P2, charge -2, SMILES C[C@@H]1O[C@H](OP(=O)([O-])OP(=O)([O-])OC[C@H]2O[C@@H](N3C=NC4=C3N=C(N)NC4=O)[C@H](O)[C@@H]2O)[C@@H](O)[C@H](O)[C@@H]1O
- a B type 1 histo-blood group antigen (MNXM164449; metacycM:Type-1-B-antigen), C26H44NO20*, charge 0, SMILES [*]O[C@@H]1O[C@H](CO)[C@@H](O)[C@H](O[C@@H]2O[C@H](CO)[C@H](O)[C@H](O[C@H]3O[C@H](CO)[C@H](O)[C@H](O)[C@H]3O)[C@H]2O[C@@H]2O[C@@H](C)[C@@H](O)[C@@H](O)[C@@H]2O)[C@H]1NC(C)=O
EC numbers: 2.4.1.65 (3-galactosyl-N-acetylglucosaminide 4-alpha-L-fucosyltransferase)

The same reaction in each source database:
- MetaCyc RXN-18246: GDP-beta-L-fucose + a B type 1 histo-blood group antigen => a B (Lewis b) histo-blood group epitope + GDP + H+
- ModelSEED rxn47981: GDP-beta-L-fucose + Type-1-B-antigen = GDP + Type-BLeb-antigen
